One subsystem of OptFlux repository model iAbaylyiV4, a genome-scale metabolic model of Acinetobacter baylyi ADP1: 1 reaction and 1 gene.
The model file names no subsystems; reactions are grouped by the subsystem or pathway that their identifiers have in BiGG, VMH, KEGG or MetaCyc, so a group may be only a fragment of its pathway.

1. transaldolase
   sedoheptulose-7-phosphate + glyceraldehyde-3-phosphate <-> erythrose-4-phosphate + fructose-6-phosphate  (cytosol)
   Genes: tal

Subsystem: pentose phosphate pathway (non-oxidative branch)